UMP biosynthesis via de novo pathway in Prochlorococcus marinus (strain MIT 9211)

Class: Pyrimidine metabolism

Sub-pathway: (S)-dihydroorotate from bicarbonate
Step 2 of 3: Aspartate carbamoyltransferase catalytic subunit, gene pyrB (P9211_02551), UniProt A9BDK0, EC 2.1.3.2
  carbamoyl phosphate + L-aspartate = N-carbamoyl-L-aspartate + phosphate + H(+) [RHEA:20013]
  Evidence for the pathway: by sequence model

Sub-pathway: UMP from orotate
Step 1 of 2: Orotate phosphoribosyltransferase, gene pyrE (P9211_03021), UniProt A9BDP7, EC 2.4.2.10
  orotidine 5'-phosphate + diphosphate = orotate + 5-phospho-alpha-D-ribose 1-diphosphate [RHEA:10380]
  Cofactors: Mg(2+)
  Function: Catalyzes the transfer of a ribosyl phosphate group from 5-phosphoribose 1-diphosphate to orotate, leading to the formation of orotidine monophosphate (OMP).
  Evidence for the pathway: by sequence model
Step 2 of 2: Orotidine 5'-phosphate decarboxylase, gene pyrF (P9211_13821), UniProt A9BBV1, EC 4.1.1.23
  orotidine 5'-phosphate + H(+) = UMP + CO2 [RHEA:11596]
  Function: Catalyzes the decarboxylation of orotidine 5'-monophosphate (OMP) to uridine 5'-monophosphate (UMP).
  Evidence for the pathway: by sequence model
